One subsystem of Haecon_GEMv05, a genome-scale metabolic model of Haemonchus contortus: 5 reactions and 6 genes.

- FAD + H2O → AMP + FMN + 2 H+ in the cytosol. FAD nucleotidohydrolase (EC 3.6.1.9, 3.6.1.18), encoded by V3C99_000727. PMID 11579996, 11946484, 1315502, 5636362, 8881717, 9211338.
- FMN + H2O → Pi + riboflavin in the cytosol. riboflavin-5-phosphate phosphohydrolase (EC 3.1.3.2), encoded by V3C99_006985 or V3C99_013194 or V3C99_014279. PMID 12623014, 14630025.
- ATP + riboflavin → ADP + FMN + H+ in the cytosol. ATP:riboflavin 5'-phosphotransferase (EC 2.7.1.26), encoded by V3C99_010368. PMID 12623014, 14630025.
- ATP + FMN + H+ → FAD + PPi in the cytosol. ATP:FMN adenylyltransferase (EC 2.7.7.2), encoded by V3C99_013147. PMID 16643857, 2157358, 6298797.
- FAD + H+ + NADH → FADH2 + NAD+ in the cytosol. FADH2:NAD+ oxidoreductase (EC 1.5.1.38), no gene assigned. PMID 10620517.

Genes: V3C99_010368, V3C99_006985, V3C99_013194, V3C99_014279, V3C99_013147, V3C99_000727

Subsystem: Riboflavin metabolism